Reaction: indolin-3-one (MNXM1368772) = Acetylindoxyl (MNXM1369252)
Not balanced or not checked.

The same reaction in each source database:
- ModelSEED: Acetylindoxyl = Indoxyl

Names: R03911

Source identifiers: ModelSEED rxn02757
MetaNetX MNXR195744
